Pathway: tRNA-queuosine biosynthesis
Organism: Blochmanniella floridana

Class: tRNA modification

Member: S-adenosylmethionine:tRNA ribosyltransferase-isomerase, gene queA (Bfl229), UniProt Q7VQB2, EC 2.4.99.17
  7-aminomethyl-7-carbaguanosine(34) in tRNA + S-adenosyl-L-methionine = epoxyqueuosine(34) in tRNA + adenine + L-methionine + 2 H(+) [RHEA:32155]
  Location: Cytoplasm
  Evidence for the pathway: by sequence model
Member: Queuine tRNA-ribosyltransferase, gene tgt (Bfl230), UniProt Q7VQB1, EC 2.4.2.29
  7-aminomethyl-7-carbaguanine + guanosine(34) in tRNA = 7-aminomethyl-7-carbaguanosine(34) in tRNA + guanine [RHEA:24104]
  Cofactors: Zn(2+)
  Evidence for the pathway: by sequence model
